Pathway figure: Intrinsic pathway refers to mainly mitochondrial-mediated apoptotic pathway
Paper: Understanding Apoptosis and Apoptotic Pathways Targeted Cancer Therapeutics. Rehmat Jan, et al. Adv Pharm Bull. 2019 Jun;9(2):205-218. PMC6664112, F3
Candidate Homo sapiens genes, from OCR of the figure and alias matching: TNFRSF1A, TNFRSF1B, TNFRSF10A, TNFRSF10B, TNFRSF10C, TNFRSF10D, FAS, TNFSF10, FASN, TAS2R6P, CFLAR, BCL2, BAX, BAK1, CASP1, CASP2, CASP4, CASP5, CASP6, CASP8, CASP9, CASP10, CASP12, CASP14, CASP3, CASP7, DIABLO

Caption: The intrinsic pathway refers to mainly mitochondrial-mediated apoptotic pathway. The intrinsic pathway triggered by various extra and intra-cellular stresses, which include oxidative stress, irradiation, and treatment with cytotoxic drugs., shows the pathways of apoptosis, the intrinsic pathway is mediated by Bax/Bak insertion into mitochondrial membrane, and subsequently, cytochrome c released from the mitochondrial intermembrane space into the cytosol. Bcl-2 and Bcl-xL (Bcl-2 family member) are anti-apoptotic proteins which prevent the release of cytochrome c. The cytochrome c combines with Apaf–1 and procaspase-9 to produce apoptosome. Apoptosome is a multi-protein complex which comprised of a seven-spoke ring-shaped complex, which triggers caspase 9 followed by the activation of caspase-3 signaling caspase cascade which leads to the demolition of cells and ends up to apoptosis.,, Proteins that are generally involved in intrinsic pathway include SMAC/DIABLO (Second mitochondrial activator of caspases/direct IAP binding protein with low PI), Caspase-9 (Cysteinyl aspartic acid-protease-9), Bcl-2 (B-cell lymphoma protein 2), Bcl-w (Bcl-2 like protein), Nox (Phorbol-12-myristate-13-acetate-induced protein 1), Aven (Cell death regulator Aven) and Myc (Oncogene Myc). The dysfunctional mitochondrial results in loss of inner mitochondrial membrane potential, hyperproduction of superoxide ions, disturbance in mitochondrial biogenesis, the outflow of matrix calcium glutathione and release of membrane proteins,, hold promising potential for cancer therapeutic strategies via induction of apoptosis in cancer cells which are discussed later in this review.
